MNXR161918: Phospholipid: diacylglycerol acyltransferase (16:0/20:5(5Z,8Z,11Z,14Z,17Z)/20:5(5Z,8Z,11Z,14Z,17Z))

Reaction: 1,2-Diacyl-sn-glycerol(16:0/20:5(5Z,8Z,11Z,14Z,17Z)) + Phosphatidylcholine(16:1(9Z)/20:5(5Z,8Z,11Z,14Z,17Z)) = 1-16:1(9Z)-2-lysophosphatidylcholine + Triacylglycerol (16:0/20:5(5Z,8Z,11Z,14Z,17Z)/20:5(5Z,8Z,11Z,14Z,17Z))
Not balanced or not checked.
Compounds:
- 1,2-Diacyl-sn-glycerol(16:0/20:5(5Z,8Z,11Z,14Z,17Z)) (MNXM1091517; biggM:12dgr160205n3)
- Phosphatidylcholine(16:1(9Z)/20:5(5Z,8Z,11Z,14Z,17Z)) (MNXM1093744; biggM:pc1619Z205n3)
- 1-16:1(9Z)-2-lysophosphatidylcholine (MNXM1091650; biggM:1agpc161)
- Triacylglycerol (16:0/20:5(5Z,8Z,11Z,14Z,17Z)/20:5(5Z,8Z,11Z,14Z,17Z)) (MNXM1094184; biggM:tag160205n3205n3)

The same reaction in each source database:
- BiGG PLDAGAT_PALM_EPA_EPA_PC_3_c (Phospholipid: diacylglycerol acyltransferase (16:0/20:5(5Z,8Z,11Z,14Z,17Z)/20:5(5Z,8Z,11Z,14Z,17Z))): 1-16:1(9Z)-2-lysophosphatidylcholine + Triacylglycerol (16:0/20:5(5Z,8Z,11Z,14Z,17Z)/20:5(5Z,8Z,11Z,14Z,17Z)) = 1,2-Diacyl-sn-glycerol(16:0/20:5(5Z,8Z,11Z,14Z,17Z)) + Phosphatidylcholine(16:1(9Z)/20:5(5Z,8Z,11Z,14Z,17Z))
